MRPL2 (mitochondrial ribosomal protein L2)
Signalling relations curated in SPIKE. Organism: Homo sapiens.

- Upstream: MYC activates (+) MRPL2 by transcription regulation. MYC putative target genes [Zeller 2006, PMID 17093053]
- Interacts with: TRIM63 (Y2H) [PMID 18157088]; SMURF2 (Y2H) [PMID 18157088]